Solute carrier family 2, facilitated glucose transporter member 5 (gene SLC2A5, UniProt P22732, HMDBP11766, locus 1p36.2); also called Fructose transporter, Glucose transporter type 5, small intestine, GLUT-5

Organism: Homo sapiens
Specific function: Cytochalasin B-sensitive carrier. Seems to function primarily as a fructose transporter.

Pathways:
Carbohydrate digestion and absorption (map04973)

Gene Ontology:
Biological process: carbohydrate metabolic process; small molecule metabolic process
Cellular component: integral to membrane; plasma membrane
Molecular function: glucose transmembrane transporter activity; fructose transmembrane transporter activity